1-(4-fluorobenzoyl)-3-(((6-methoxy-2-naphthyl)oxy)methyl)azetidine-3-carboxylic acid
Homo sapiens, Comparative Toxicogenomics Database, MeSH C570688

Interactions in context:
- 1-(4-fluorobenzoyl)-3-(((6-methoxy-2-naphthyl)oxy)methyl)azetidine-3-carboxylic acid inhibits the reaction [Dinoprostone results in decreased expression of SIRT1 protein] (PMID 30409902)
